Curated chemical-gene interactions, Comparative Toxicogenomics Database
Organism: Mus musculus

Effects on cell and tissue processes:
- the compound inhibits the reaction [oligomycin A results in increased negative regulation of ATP biosynthetic process], in Myocytes, Cardiac, Cell Line (PMID 28942281)
- the compound inhibits the reaction [Oxygen deficiency results in increased negative regulation of ATP biosynthetic process], in Myocytes, Cardiac, Cell Line (PMID 28942281)
- the compound results in decreased positive regulation of mitochondrial membrane potential, in Myocytes, Cardiac, Cell Line (PMID 28942281)

Compound: methylbenzethonium chloride (MeSH C005106)
